beta-alanine CoA-transferase
KEGG reaction R00914

Equation
beta-Alanine <=> beta-Alanyl-CoA

Compounds
* beta-Alanine (C00099, C3H7NO2)
* beta-Alanyl-CoA (C02335, C24H41N8O17P3S)

Substrate-product pairs
* beta-Alanine / beta-Alanyl-CoA (RC00014)

Pathways
* Propanoate metabolism (map00640)

Enzymes
* (EC 2.8.3.-)

Comment
* unclear reaction
* incomplete reaction (CoA donor not yet characterized)
